Organism: Homo sapiens
Category: Metabolic

Summary
Technetium Tc-99m etidronate is a drug that is not metabolized by the human body as determined by current research and biotransformer analysis. Technetium Tc-99m etidronate passes through the liver and is then excreted from the body mainly through the kidney.

Proteins
Solute carrier organic anion transporter family member 1B1 (SLCO1B1, Q9Y6L6)

Compounds and other labels in the diagram
Liver

References
PMID 29126136, PMID 10358072, PMID 10601278, PMID 10644574

Pathway: Technetium Tc-99m etidronate Drug Metabolism (SMP0130522, PW132190)